Glycine biosynthesis in Haemophilus influenzae (strain PittGG)

Class: Amino-acid biosynthesis

Sub-pathway: glycine from L-serine
Step 1 of 1: Serine hydroxymethyltransferase, gene glyA (CGSHiGG_07995), UniProt A5UI33, EC 2.1.2.1
  (6R)-5,10-methylene-5,6,7,8-tetrahydrofolate + glycine + H2O = (6S)-5,6,7,8-tetrahydrofolate + L-serine [RHEA:15481]
  Cofactors: pyridoxal 5'-phosphate
  Location: Cytoplasm
  Evidence for the pathway: by sequence model
